ACVRL1
Type: protein
Organism: Homo sapiens
Identifier: P37023
Protein name: Activin receptor type-1-like

Curated causal relations that act on it:
1. BMP10 (Bone morphogenetic protein 10) up-regulates ACVRL1 by binding.
  Evidence (PMID 17068149; Homo sapiens): Taken together, our results sug- gest that bmp9 and bmp10 are two spe- cific alk1 ligands that may physiologi- cally trigger the effects of alk1 on angiogenesis
2. GDF2 (Growth/differentiation factor 2) up-regulates ACVRL1 by binding.
  Evidence (PMID 17068149; Homo sapiens): Finally, we demonstrate that bmp9 and bmp10 potently inhibit endothelial cell migration and growth, and stimulate endothelial expression of a panel of genes that was previously reported to be activated by the constitutively active form of alk1. Taken together, our results suggest that bmp9 and bmp10 are two specific alk1 ligands that may physiologically trigger the effects of alk1 on angiogenesis.
3. SMAD7 (SMAD family member 7) down-regulates ACVRL1 (indirect).
  Evidence (PMID 12023024; Homo sapiens, ovary): Smad7, induced by alk1 activation, recruits pp1? To alk1 and thereby inhibits tgf-?/Alk1-induced smad1/5 phosphorylation in ecs.